Ifna1 (MGI:MGI:107668)
Organism: Mus musculus
Type: Gene Ontology causal activity model

Annotated activities:
- Ifna1 has cytokine activity [direct assay: PMID 15240719]
- Ifna1 acts causally upstream of or within natural killer cell activation involved in immune response [direct assay: PMID 19130550]
- Ifna1 acts causally upstream of or within defense response to bacterium [direct assay: PMID 15240719]
- Ifna1 acts causally upstream of or within T cell activation involved in immune response [direct assay: PMID 19130550]
- Ifna1 acts causally upstream of or within defense response to virus [direct assay: PMID 19130550]
Other statements:
- Ifna1 (located in extracellular region) [direct assay: PMID 19130550]